conserved hypothetical protein (PA4701)

Organism: Pseudomonas aeruginosa PAO1
Location: Cytoplasmic
Specific function: transferase activity, transferring phosphorus-containing groups

Gene Ontology:
Function: transferase activity, transferring phosphorus-containing groups